MNXR202227: codeinone reductase (NADPH)

Reaction: neopine (MNXM1370646) + NADP(+) (MNXM5) = H(+) (MNXM1) + neopinone (MNXM2268) + NADPH (MNXM738702)
Mass and charge balanced.
Compounds:
- neopine (MNXM1370646; chebi:194190), C18H22NO3, charge 1, SMILES COC1=CC=C2C[C@@H]3C4=CC[C@H](O)[C@@H]5OC1=C2[C@]45CC[NH+]3C
- NADP(+) (MNXM5; chebi:58349), C21H25N7O17P3, charge -3, SMILES NC(=O)C1=CC=C[N+]([C@@H]2O[C@H](COP(=O)([O-])OP(=O)([O-])OC[C@H]3O[C@@H](N4C=NC5=C4N=CN=C5N)[C@H](OP(=O)([O-])[O-])[C@@H]3O)[C@@H](O)[C@H]2O)=C1
- H(+) (MNXM1; mnx:PROTON), H, charge 1, SMILES [H+]
- neopinone (MNXM2268; chebi:59950), C18H20NO3, charge 1, SMILES COC1=CC=C2C[C@@H]3C4=CCC(=O)[C@@H]5OC1=C2[C@]45CC[NH+]3C
- NADPH (MNXM738702; chebi:57783), C21H26N7O17P3, charge -4, SMILES NC(=O)C1=CN([C@@H]2O[C@H](COP(=O)([O-])OP(=O)([O-])OC[C@H]3O[C@@H](N4C=NC5=C4N=CN=C5N)[C@H](OP(=O)([O-])[O-])[C@@H]3O)[C@@H](O)[C@H]2O)C=CC1
EC numbers: 1.1.1.247 (codeinone reductase (NADPH))

The same reaction in each source database:
- MetaCyc RXN-23588: neopine + NADP+ <= neopinone + NADPH + H+
- Rhea 75135: neopine + NADP(+) = neopinone + NADPH + H(+)
